Text mining of the figure suggests these Homo sapiens genes: PRKAR1A, PRKAR1B, PRKAR2A, PRKAR2B, PRKACA, PRKACB, PRKACG, IL1A, IL1B, IL6, PIK3CA, PIK3CB, PIK3CD, PIK3CG, PIK3R3, PIK3R4, PIK3R5, PIK3R6, PIK3R1, PIK3R2, EPHB2, MAPK1, MAPK3, AKT1, AKT2, AKT3, TNF, CAMP

Caption: Interaction between Trp metabolites and RA. In the Kyn pathway, QUDA can restrain both the proliferation and motility of synoviocytes. QA can promote the proliferation of human fibroblast-like synoviocytes and stimulate mitochondrial respiration and glycolysis. In the 5-HT pathway, melatonin inhibited Cry1 expression, leading to enhanced cAMP levels and activation of PKA and NF-κB. Melatonin mitigated inflammation with the G protein–adenyl cyclase–cAMP pathway and Met-Enk inhibition. Melatonin significantly reduced the production of TNF-α and IL-1β by inhibiting PI3K/AKT, ERK, and NF-κB pathways. Besides, melatonin elevated IL-1β and IL-6 levels and reduced oxidative stress. [All original elements used in the schematic figures are acquired from Servier Medical Art (http://smart.servier.com/).]
Paper: Aberrant Tryptophan Metabolism Manipulates Osteochondral Homeostasis. Tingwen Xiang, et al. Research (Wash D C). 2025 Jun 10;8(NA). PMC12150400, F5
Pathway figure: Interaction between Trp metabolites and RA
